antitoxin VapB2
KEGG ortholog K28148
Symbol: vapB2
